MNXR150035: L-galactose 1-phosphate phosphatase

Reaction: L-galactose 1-phosphate + H2O = alpha-L-galactose + 2 H(+) + phosphate
Mass and charge balanced.
Compounds:
- L-galactose 1-phosphate (MNXM1108457; chebi:53025), C6H13O9P, charge 0, SMILES O=P(O)(O)OC1O[C@@H](CO)[C@@H](O)[C@@H](O)[C@@H]1O
- H2O (WATER; mnx:WATER), H2O, charge 0, SMILES [H]O[H]
- alpha-L-galactose (MNXM1364487; chebi:42905), C6H12O6, charge 0, SMILES OC[C@@H]1O[C@@H](O)[C@@H](O)[C@H](O)[C@@H]1O
- H(+) (MNXM1; mnx:PROTON), H, charge 1, SMILES [H+]
- phosphate (MNXM9; chebi:43474), HO4P, charge -2, SMILES [H]OP(=O)([O-])[O-]
EC numbers: 3.1.3.93 (L-galactose 1-phosphate phosphatase)

The same reaction in each source database:
- SABIO-RK 13655: H2O + L-Galactose 1-phosphate = Phosphate + L-Galactose
